# TSC22D1 (TSC22 domain family member 1)

Organism: Homo sapiens
Source: TRRUST v2
Content: regulatory links found by sentence-based text mining and checked by hand

Activated targets (1):
- CNP (2',3'-cyclic nucleotide 3' phosphodiesterase): PMID 20802130
